Complex: ERBB3-ITGA6-ITGB4-NRG1 complex
Species: Homo sapiens
Database: CORUM
Functions: integrin-mediated signaling pathway
Disease: Integrin alpha6-beta4 is a receptor for the laminin family of extracellular matrix proteins, and its expression is associated with poor patient prognosis and reduced survival in a variety of human cancers.
Cell line: MCF-7 cells
Purification: coimmunoprecipitation
Reference: PMID 20682778

Subunits (4):
- ITGB4 (integrin subunit beta 4): Integrin beta-4
- NRG1 (neuregulin 1): Pro-neuregulin-1, membrane-bound isoform
- ITGA6 (integrin subunit alpha 6): Integrin alpha-6
- ERBB3 (erb-b2 receptor tyrosine kinase 3): Receptor tyrosine-protein kinase erbB-3
